# SF3B1 (splicing factor 3b subunit 1)

Organism: Homo sapiens
Source: CollecTRI2
Regulator class: candidate transcription cofactor
Content: signed links from curated resources and from text mining of abstracts (ExTRI2); counts in brackets are statements of an increase or a decrease

Activated targets (19):
- ABCB7 (ATP binding cassette subfamily B member 7): ExTRI2 (5 up, 1 down); PMID 34861039, 23070040, 30305507, 27211273, 36028755, 25428262
- AKAP8 (A-kinase anchoring protein 8): ExTRI2; PMID 29930011
- BAX (BCL2 associated X, apoptosis regulator): ExTRI2; PMID 30963795
- BCL2 (BCL2 apoptosis regulator): ExTRI2; PMID 30963795
- BCL2L1 (BCL2 like 1): ExTRI2; PMID 16790528, 22522453, 35086552
- CASP3 (caspase 3): ExTRI2; PMID 30963795
- CDK2 (cyclin dependent kinase 2): ExTRI2; PMID 23594796
- CDKN1B (cyclin dependent kinase inhibitor 1B): ExTRI2; PMID 23594796, 24811221
- CHEK2 (checkpoint kinase 2): ExTRI2; PMID 35061527
- DCTN6 (dynactin subunit 6): ExTRI2 (2 up, 0 down); PMID 23594796
- HOXA10 (homeobox A10): ExTRI2; PMID 31927557
- IMMT (inner membrane mitochondrial protein): ExTRI2; PMID 23594796
- KLF8 (KLF transcription factor 8): ExTRI2; PMID 27818134
- KSR2 (kinase suppressor of ras 2): ExTRI2; PMID 33040078
- MDM2 (MDM2 proto-oncogene): ExTRI2; PMID 29796170
- MDM4 (MDM4 regulator of p53): ExTRI2; PMID 29796170
- PLK1 (polo like kinase 1): ExTRI2; PMID 29433555
- SUGP1 (SURP and G-patch domain containing 1): ExTRI2; PMID 31474574
- TAL1 (TAL bHLH transcription factor 1, erythroid differentiation factor): ExTRI2; PMID 28545085

Repressed targets (22):
- AKT1 (AKT serine/threonine kinase 1): ExTRI2; PMID 33031100
- BRD9 (bromodomain containing 9): ExTRI2 (2 up, 2 down); PMID 31597964, 32624538
- ERFE (erythroferrone): ExTRI2 (0 up, 3 down); PMID 33486765, 31292266
- HAMP (hepcidin antimicrobial peptide): ExTRI2 (2 up, 1 down); PMID 23300182, 31292266
- IRAK4 (interleukin 1 receptor associated kinase 4): ExTRI2; PMID 36040792
- JAK2 (Janus kinase 2): ExTRI2; PMID 25481243
- KRT20 (keratin 20): ExTRI2 (1 up, 1 down); PMID 33121237
- MAP3K7 (mitogen-activated protein kinase kinase kinase 7): ExTRI2 (1 up, 2 down); PMID 34930825, 33751071, 33031100, 37562845
- MCL1 (MCL1 apoptosis regulator, BCL2 family member): ExTRI2 (1 up, 1 down); PMID 25139387, 26488112, 23485022
- MKRN1 (makorin ring finger protein 1): ExTRI2; PMID 29433555
- MYC (MYC proto-oncogene, bHLH transcription factor): ExTRI2 (3 up, 4 down); PMID 22496461, 37254190, 32188705, 23594796, 24764668, 24811221
- PHGDH (phosphoglycerate dehydrogenase): ExTRI2; PMID 31393856
- PPOX (protoporphyrinogen oxidase): ExTRI2; PMID 34861039
- PPP2R5A (protein phosphatase 2 regulatory subunit B'alpha): ExTRI2 (1 up, 1 down); PMID 33031100, 32188705
- PTEN (phosphatase and tensin homolog): ExTRI2; PMID 31927557
- PUF60 (poly(U) binding splicing factor 60): ExTRI2 (1 up, 1 down); PMID 24811221, 29796163, 24764668, 23113893
- SLC25A37 (solute carrier family 25 member 37): ExTRI2; PMID 24854990, 25428262
- TERC (telomerase RNA component): ExTRI2; PMID 27818134
- TERT (telomerase reverse transcriptase): ExTRI2; PMID 27818134
- TMEM14C (transmembrane protein 14C): ExTRI2; PMID 34861039, 34172893, 32079689, 25424858
- TP53 (tumor protein p53): ExTRI2 (0 up, 3 down); PMID 29796170, 36169893, 35582925
- TP73 (tumor protein p73): ExTRI2; PMID 30963795

Targets with no sign in the literature, given a positive sign by the database's default rules (34):
- CBL (Cbl proto-oncogene): ExTRI2; PMID 25428262, 22826563
- CRNDE (colorectal neoplasia differentially expressed): ExTRI2; PMID 23861464, 25424858
- MAP4K5 (mitogen-activated protein kinase kinase kinase kinase 5): ExTRI2; PMID 34190025
- SNRPE (small nuclear ribonucleoprotein polypeptide E): ExTRI2; PMID 32079689
- COASY (Coenzyme A synthase): ExTRI2; PMID 36857430
- RIGI (RNA sensor RIG-I): ExTRI2; PMID 34619148
- CLASRP (CLK4 associating serine/arginine rich protein): ExTRI2; PMID 32079689
- MECOM (MDS1 and EVI1 complex locus): ExTRI2; PMID 37914237, 35709354
- DYNLL1 (dynein light chain LC8-type 1): ExTRI2; PMID 32079689, 35012916
- CDK4 (cyclin dependent kinase 4): ExTRI2; PMID 33038489
- SMN2 (survival of motor neuron 2, centromeric): ExTRI2; PMID 33317029
- HSF1 (heat shock transcription factor 1): ExTRI2; PMID 28445500
- KLF6 (KLF transcription factor 6): ExTRI2; PMID 33038489
- RPL31 (ribosomal protein L31): ExTRI2; PMID 25424858
- HTATSF1 (HIV-1 Tat specific factor 1): ExTRI2; PMID 30567737
- PDK1 (pyruvate dehydrogenase kinase 1): ExTRI2; PMID 33038489
- HNRNPD (heterogeneous nuclear ribonucleoprotein D): ExTRI2; PMID 25428262
- ABCC5 (ATP binding cassette subfamily C member 5): ExTRI2; PMID 23861464, 25424858
- PRKAB1 (protein kinase AMP-activated non-catalytic subunit beta 1): ExTRI2; PMID 33038489
- ZDHHC16 (zDHHC palmitoyltransferase 16): ExTRI2; PMID 35012916
- SMN1 (survival of motor neuron 1, telomeric): ExTRI2; PMID 33317029
- ZEB1 (zinc finger E-box binding homeobox 1): ExTRI2; PMID 37408496
- DVL2 (dishevelled segment polarity protein 2): ExTRI2; PMID 33561744, 27818134
- DHX9 (DExH-box helicase 9): ExTRI2; PMID 32079689
- PRPF8 (pre-mRNA processing factor 8): ExTRI2; PMID 25428262
- ALAS2 (5'-aminolevulinate synthase 2): ExTRI2; PMID 25428262
- MAPK1 (mitogen-activated protein kinase 1): ExTRI2; PMID 33038489
- IRF3 (interferon regulatory factor 3): ExTRI2; PMID 34619148
- MAPK8 (mitogen-activated protein kinase 8): ExTRI2; PMID 33038489
- UQCC1 (ubiquinol-cytochrome c reductase complex assembly factor 1): ExTRI2; PMID 23861464, 25424858
- MZB1 (marginal zone B and B1 cell specific protein): ExTRI2; PMID 32079689
- ASXL1 (ASXL transcriptional regulator 1): ExTRI2; PMID 25428262, 22826563
- CD24 (CD24 molecule): ExTRI2; PMID 33038489
- GSK3B (glycogen synthase kinase 3 beta): ExTRI2; PMID 33038489
